RHEA:19949: dihydropteroate synthase

Enzyme classification: EC 2.5.1.15, dihydropteroate synthase
Equation: (7,8-dihydropterin-6-yl)methyl diphosphate + 4-aminobenzoate = 7,8-dihydropteroate + diphosphate
Left side:
- (7,8-dihydropterin-6-yl)methyl diphosphate [(7,8-dihydropterin-6-yl)methyl diphosphate(3−)]: CHEBI:72950; formula C7H8N5O8P2, charge -3; SMILES Nc1nc2c(c(=O)[nH]1)N=C(COP(=O)([O-])OP(=O)([O-])[O-])CN2
- 4-aminobenzoate: CHEBI:17836; formula C7H6NO2, charge -1; SMILES Nc1ccc(C(=O)[O-])cc1
Right side:
- 7,8-dihydropteroate: CHEBI:17839; formula C14H13N6O3, charge -1; SMILES Nc1nc2c(c(=O)[nH]1)N=C(CNc1ccc(C(=O)[O-])cc1)CN2
- diphosphate [diphosphate(3−)]: CHEBI:33019; formula HO7P2, charge -3; SMILES O=P([O-])([O-])OP(=O)([O-])O
Reaction SMILES (left to right): NC1=NC2=C(N=C(COP(=O)([O-])OP(=O)([O-])[O-])CN2)C(=O)N1.NC1=CC=C(C(=O)[O-])C=C1>>NC1=NC2=C(N=C(CNC3=CC=C(C(=O)[O-])C=C3)CN2)C(=O)N1.O=P([O-])([O-])OP(=O)([O-])O
Status: approved, chemically balanced.
Gene Ontology function: GO:0004156 dihydropteroate synthase activity
Cross-references: EcoCyc H2PTEROATESYNTH-RXN; MetaCyc H2PTEROATESYNTH-RXN; KEGG R03067

Enzymes curated in Swiss-Prot (53 proteins, 49 organisms):
- Arabidopsis thaliana (Mouse-ear cress): CytHPPK/DHPS, Folate synthesis bifunctional protein (Q1ENB6; experimental; PMID:17289662); MitHPPK/DHPS, Folate synthesis bifunctional protein, mitochondrial (Q9SZV3; by similarity)
- Escherichia coli: sul3, Dihydropteroate synthase type-3 (C0HMD9; experimental; PMID:37419898); sul2, Dihydropteroate synthase type-2 (P0AC11; experimental; PMID:37419898); sul1, Dihydropteroate synthase type-1 (P0C002; experimental; PMID:37419898)
- Escherichia coli (strain K12): folP, Dihydropteroate synthase (P0AC13; experimental; PMID:368012, PMID:37419898, PMID:4304228)
- Helicobacter pylori (strain ATCC 700392 / 26695) (Campylobacter pylori): folP, Bifunctional dihydropteroate synthase/dihydropteroate reductase (O25830; experimental; PMID:17416665)
- Mycobacterium leprae (strain TN): folP1, Dihydropteroate synthase (P0C0X1; experimental; PMID:10542185)
- Mycobacterium tuberculosis (strain ATCC 25618 / H37Rv): folP1, Dihydropteroate synthase (P9WND1; experimental; PMID:10542185, PMID:23118010, PMID:23779105)
- Pisum sativum (Garden pea) (Lathyrus oleraceus): MitHPPK/DHPS, Folate synthesis bifunctional protein, mitochondrial (O04862; experimental; PMID:9118956)
- Pneumocystis carinii: fol1, Folic acid synthesis protein fol1 (P29251; experimental; PMID:7543066, PMID:7950384, PMID:8397083)
- Saccharomyces cerevisiae (strain ATCC 204508 / S288c) (Baker's yeast): FOL1, Folic acid synthesis protein FOL1 (P53848; experimental; PMID:15169867)
- Staphylococcus aureus: folP, Dihydropteroate synthase (O05701; experimental; PMID:9149138)
- Streptococcus pneumoniae (strain ATCC BAA-255 / R6): sulA, Dihydropteroate synthase (P59655; experimental; PMID:10329458)
- Bacillus subtilis (strain 168): sul, Dihydropteroate synthase (P28822; by similarity)
- Chlamydia caviae (strain ATCC VR-813 / DSM 19441 / 03DC25 / GPIC) (Chlamydophila caviae): folKP, Folate synthesis bifunctional protein (Q821E2)
- Chlamydia muridarum (strain MoPn / Nigg): folKP, Folate synthesis bifunctional protein (P82602)
- Chlamydia pneumoniae (Chlamydophila pneumoniae): folKP, Folate synthesis bifunctional protein (Q9Z7E8)
- Chlamydia trachomatis serovar D (strain ATCC VR-885 / DSM 19411 / UW-3/Cx): folKP, Folate synthesis bifunctional protein (O84619)
- Clostridium beijerinckii (strain ATCC 51743 / NCIMB 8052) (Clostridium acetobutylicum): Cbei_0206, Dihydropteroate synthase (Q05621; by similarity)
- Corynebacterium glutamicum (Brevibacterium saccharolyticum): sulI, Dihydropteroate synthase type-1 (P0C004; by similarity)
- Dictyostelium discoideum (Social amoeba): fol1, Folic acid synthesis protein FOL1 (Q54YD9; by similarity)
- Escherichia coli O6:H1 (strain CFT073 / ATCC 700928 / UPEC): folP, Dihydropteroate synthase (P0AC14; by similarity)
- Haemophilus influenzae (strain ATCC 51907 / DSM 11121 / KW20 / Rd): folP-A, Dihydropteroate synthase (P43776; by similarity)
- Halobacterium salinarum (strain ATCC 700922 / JCM 11081 / NRC-1) (Halobacterium halobium): folP, Probable bifunctional folylpolyglutamate synthase/dihydropteroate synthase (Q9HS44)
- Haloferax volcanii (strain ATCC 29605 / DSM 3757 / JCM 8879 / NBRC 14742 / NCIMB 2012 / VKM B-1768 / DS2) (Halobacterium volcanii): folCP, Probable bifunctional folylpolyglutamate synthase/dihydropteroate synthase (D4GW05)
- Mycobacterium bovis (strain ATCC BAA-935 / AF2122/97): folP1, Dihydropteroate synthase (P0A579; by similarity)
- Mycobacterium tuberculosis (strain CDC 1551 / Oshkosh): folP1, Dihydropteroate synthase (P9WND0; by similarity)
- Mycolicibacterium fortuitum (Mycobacterium fortuitum): sulI, Dihydropteroate synthase type-1 (Q49184; by similarity)
- Neisseria meningitidis serogroup A / serotype 4A (strain DSM 15465 / Z2491): folP, Dihydropteroate synthase (Q9JT70; by similarity)
- Neisseria meningitidis serogroup B (strain ATCC BAA-335 / MC58): folP, Dihydropteroate synthase (Q51161; by similarity)
- Neisseria meningitidis serogroup C: folP, Dihydropteroate synthase (P57696; by similarity)
- Pseudomonas aeruginosa: sulI, Dihydropteroate synthase type-1 (P0C003; by similarity)
- Schizosaccharomyces pombe (strain 972 / ATCC 24843) (Fission yeast): fol1, Folic acid synthesis protein fol1 (Q4LB35; by similarity)
- Shigella flexneri: sulII, Dihydropteroate synthase type-2 (P0AC12; by similarity); folP, Dihydropteroate synthase (P0AC15; by similarity)
- Staphylococcus aureus (strain COL): folP, Dihydropteroate synthase (Q5HIG1; by similarity)
- Staphylococcus aureus (strain MRSA252): folP, Dihydropteroate synthase (Q6GJF7; by similarity)
- Staphylococcus aureus (strain MSSA476): folP, Dihydropteroate synthase (Q6GBX4; by similarity)
- Staphylococcus aureus (strain MW2): folP, Dihydropteroate synthase (Q8NXZ2; by similarity)
- Staphylococcus aureus (strain Mu50 / ATCC 700699): folP, Dihydropteroate synthase (P64141; by similarity)
- Staphylococcus aureus (strain N315): folP, Dihydropteroate synthase (P64142; by similarity)
- Staphylococcus epidermidis (strain ATCC 12228 / FDA PCI 1200): folP, Dihydropteroate synthase (Q8CMT7; by similarity)
- Staphylococcus epidermidis (strain ATCC 35984 / DSM 28319 / BCRC 17069 / CCUG 31568 / BM 3577 / RP62A): folP, Dihydropteroate synthase (Q5HRP0; by similarity)
- Staphylococcus haemolyticus: folP, Dihydropteroate synthase (Q59919; by similarity)
- Streptococcus pneumoniae serotype 4 (strain ATCC BAA-334 / TIGR4): sulA, Dihydropteroate synthase (P05382; by similarity)
- Streptococcus pyogenes: folP, Dihydropteroate synthase (P0C0G0; by similarity)
- Streptococcus pyogenes serotype M1: folP, Dihydropteroate synthase (P0C0G1; by similarity)
- Streptococcus pyogenes serotype M18 (strain MGAS8232): folP, Dihydropteroate synthase (Q8P152; by similarity)
- Streptococcus pyogenes serotype M3 (strain ATCC BAA-595 / MGAS315): folP, Dihydropteroate synthase (P0DB08; by similarity)
- Streptococcus pyogenes serotype M3 (strain SSI-1): folP, Dihydropteroate synthase (P0DB09; by similarity)
- Streptococcus pyogenes serotype M6 (strain ATCC BAA-946 / MGAS10394): folP, Dihydropteroate synthase (Q5XCA8; by similarity)
- Synechocystis sp. (strain ATCC 27184 / PCC 6803 / Kazusa): folP, Dihydropteroate synthase (P73248; by similarity)

Literature: PMID:9149138, PMID:10542185, PMID:8397083, PMID:1657875, PMID:9118956, PMID:17289662, PMID:17416665, PMID:23118010, PMID:10329458, PMID:15169867, PMID:7950384, PMID:7543066
